# Alteplase (adrenocorticotropin)

Organism: not recorded

## Function
Corticotropin (ACTH or adrenocorticotropic hormone) is a polypeptide hormone produced and secreted by the pituitary gland. It is an important player in the hypothalamic-pituitary-adrenal axis.